RNF40 (ring finger protein 40)
Homo sapiens, UbiBrowser, known E3 ligase substrates

E3 family: RING

Substrates (4):
- H2BC1 (H2B clustered histone 1): PMID 16307923
- H2BC21 (H2B clustered histone 21): PMID 16307923
- PA2G4 (proliferation-associated 2G4): PMID 22199232
- STX1A (syntaxin 1A): PMID 22199232
